a 2-demethylmenaquinone (cpd43485) in ModelSEED biochemistry

Consumed in:
- S-Adenosyl-L-methionine + a 2-demethylmenaquinone <=> S-Adenosyl-homocysteine + H+ + a menaquinone (rxn49775)
- 2 S-Adenosyl-L-methionine + Reduced flavodoxin + a 2-demethylmenaquinone <=> S-Adenosyl-homocysteine + L-Methionine + 3 H+ + 5'-Deoxyadenosine + Oxidized flavodoxin + a 2-demethyl-8-methylmenaquinone (rxn54343)